Compound: Procollagen L-proline
KEGG compound C01078
Also called: [Procollagen]-L-proline

Properties
* Formula: C6H8N2O2R2

Reactions
* Procollagen L-proline + 2-Oxoglutarate + Oxygen <=> Procollagen trans-3-hydroxy-L-proline + Succinate + CO2 (R03218, EC 1.14.11.7)
* Procollagen L-proline + 2-Oxoglutarate + Oxygen <=> Procollagen trans-4-hydroxy-L-proline + Succinate + CO2 (R03219, EC 1.14.11.2)

Cross-references
* PubChem: 4316
